Roles of zinc transporters in B cells of different stages
Solute carrier transporters: the metabolic gatekeepers of immune cells. Wenxin Song, et al. Acta Pharm Sin B. 2020 Jan;10(1):61-78. PMC6977534, F2

The roles of zinc transporters in B cells of different stages. In the developmental stages of early B cells, STAT5 activation in the BCR signaling pathway triggered by cytokines like IL-7 upregulates SLC39A10, which subsequently increases the cytoplasmic zinc levels. As an inhibitor of effort caspases such as caspase 3 and caspase 9,, zinc may regulate the early B cell survival, which is consistent with the phenomenon that SLC39A10 deficiency leads to a reduced population of both pro- and pre-B-cell, accompanied with reduced intracellular zinc concentrations. In mature B cells, SLC39A10 acts as a positive regulator of CD45R, which has inhibitory effect on the Lyn by dephosphorylating regulatory tyrosine residues of the Lyn in a dynamic behavior. In the pre- and immature-B cells, SLC39A7 deficiency is associated with reduced cytoplasm zinc level. Since zinc is a negative regulator of phosphatases, their activity is elevated in SLC39A7-deficient B cells, which inhibits kinase activity and consequently leads to impaired BCR-dependent signaling. This impairment finally leads to reduced numbers of pre-, immature, and mature B cells, with a developmental block in pre-B stage. STAT5, signal transducer and activator of transcription 5; BCR, B cell receptor; IL-7, interleukin 7; CD45R, a receptor-type protein tyrosine phosphatase; Lyn, tyrosine-protein kinase.

Automatic matches of the figure's words to Homo sapiens gene names (unchecked): BCR, SLC39A10, LYN, SLC39A7
